ARL1: pathway-derived functional interactions
Reactome functional interaction network. Organism: Homo sapiens.

- ARL1 acts on [catalysis] HTT.
- ARL1 is acted on by [activation] RAB43.
- ARL1 is functionally linked, without direction, to [same complex, shared input] ARFIP2, ARFRP1, COG1, COG2, COG3, COG4, COG5, COG6, COG7, COG8, GCC1, GCC2, GOLGA1, GOLGA4, RAB6A, RGP1, RIC1, SCOC, STX16, STX6, SYS1, TMF1, VAMP4, VPS51, VPS52, VPS53, VPS54, VTI1A.